Left side:
- 1-O-hexadecyl-2-acetyl-sn-glycero-3-phosphocholine [2-O-acetyl-1-O-hexadecyl-sn-glycero-3-phosphocholine]: CHEBI:44811; formula C26H54NO7P, charge 0; SMILES CCCCCCCCCCCCCCCCOC[C@H](COP(=O)([O-])OCC[N+](C)(C)C)OC(C)=O
- H2O [water]: CHEBI:15377; formula H2O, charge 0; SMILES O
Right side:
- 1-O-hexadecyl-sn-glycero-3-phosphocholine [lysophosphatidylcholine O-16:0/0:0]: CHEBI:64496; formula C24H52NO6P, charge 0; SMILES CCCCCCCCCCCCCCCCOC[C@@H](O)COP(=O)([O-])OCC[N+](C)(C)C
- acetate: CHEBI:30089; formula C2H3O2, charge -1; SMILES CC(=O)[O-]
- H(+) [hydron]: CHEBI:15378; formula H, charge 1; SMILES [H+]
Reaction SMILES (left to right): CCCCCCCCCCCCCCCCOC[C@H](COP(=O)([O-])OCC[N+](C)(C)C)OC(C)=O.[H]O[H]>>CCCCCCCCCCCCCCCCOC[C@@H](O)COP(=O)([O-])OCC[N+](C)(C)C.CC(=O)[O-].[H+]
Status: approved, chemically balanced.

Enzymes curated in Swiss-Prot (30 proteins, 9 organisms):
- Bos taurus (Bovine): PAFAH1B2P68402, Platelet-activating factor acetylhydrolase IB subunit alpha2 (P68401; physiological direction left-to-right; experimental; PMID:10542206); PAFAH2, Platelet-activating factor acetylhydrolase 2, cytoplasmic (P79106; physiological direction left-to-right; experimental; PMID:7673213); ABHD3, Phospholipase ABHD3 (Q0VC00; physiological direction left-to-right; by similarity); PLA2G7, Platelet-activating factor acetylhydrolase (Q28017; physiological direction left-to-right; by similarity); PAFAH1B3, Platelet-activating factor acetylhydrolase IB subunit alpha1 (Q29460; physiological direction left-to-right; experimental; PMID:10542206)
- Cricetulus griseus (Chinese hamster) (Cricetulus barabensis griseus): PLA2G6, 85/88 kDa calcium-independent phospholipase A2 (A0A3L7I2I8; physiological direction left-to-right; experimental; PMID:9079687)
- Homo sapiens (Human): PLA2G10, Group 10 secretory phospholipase A2 (O15496; physiological direction left-to-right; experimental; PMID:16962371); PLA2G6, 85/88 kDa calcium-independent phospholipase A2 (O60733; physiological direction left-to-right; by similarity); PAFAH1B2, Platelet-activating factor acetylhydrolase IB subunit alpha2 (P68402; physiological direction left-to-right; by similarity); PLA2G7, Platelet-activating factor acetylhydrolase (Q13093; physiological direction left-to-right; experimental; PMID:10504265, PMID:11590221); PAFAH1B3, Platelet-activating factor acetylhydrolase IB subunit alpha1 (Q15102; physiological direction left-to-right; by similarity); ABHD3, Phospholipase ABHD3 (Q8WU67; physiological direction left-to-right; by similarity); PAFAH2, Platelet-activating factor acetylhydrolase 2, cytoplasmic (Q99487; physiological direction left-to-right; by similarity)
- Mus musculus (Mouse): Pla2g6, 85/88 kDa calcium-independent phospholipase A2 (P97819; physiological direction left-to-right; by similarity); Pla2g7, Platelet-activating factor acetylhydrolase (Q60963; physiological direction left-to-right; by similarity); Pafah1b3, Platelet-activating factor acetylhydrolase IB subunit alpha1 (Q61205; physiological direction left-to-right; by similarity); Pafah1b2, Platelet-activating factor acetylhydrolase IB subunit alpha2 (Q61206; physiological direction left-to-right; by similarity); Pafah2, Platelet-activating factor acetylhydrolase 2, cytoplasmic (Q8VDG7; physiological direction left-to-right; by similarity); Abhd3, Phospholipase ABHD3 (Q91ZH7; physiological direction left-to-right; experimental; PMID:21926997); Pla2g10, Group 10 secretory phospholipase A2 (Q9QXX3; physiological direction left-to-right; by similarity)
- Rattus norvegicus (Rat): Pafah1b3, Platelet-activating factor acetylhydrolase IB subunit alpha1 (O35263; physiological direction left-to-right; experimental; PMID:9660828); Pafah1b2, Platelet-activating factor acetylhydrolase IB subunit alpha2 (O35264; physiological direction left-to-right; experimental; PMID:9660828); Pafah2, Platelet-activating factor acetylhydrolase 2, cytoplasmic (P83006; physiological direction left-to-right; experimental; PMID:10085103); Pla2g6, 85/88 kDa calcium-independent phospholipase A2 (P97570; physiological direction left-to-right; by similarity); Pla2g10, Group 10 secretory phospholipase A2 (Q9QZT3; physiological direction left-to-right; by similarity)
- Canis lupus familiaris (Dog) (Canis familiaris): PLA2G7, Platelet-activating factor acetylhydrolase (Q28262; physiological direction left-to-right; by similarity)
- Cavia porcellus (Guinea pig): PLA2G7, Platelet-activating factor acetylhydrolase (P70683; physiological direction left-to-right; by similarity)
- Gallus gallus (Chicken): PAFAH1B2, Platelet-activating factor acetylhydrolase IB subunit alpha2 (Q5ZMS2; physiological direction left-to-right; by similarity)
- Pongo abelii (Sumatran orangutan) (Pongo pygmaeus abelii): PAFAH1B2, Platelet-activating factor acetylhydrolase IB subunit alpha2 (Q5R4G2; physiological direction left-to-right; by similarity); PAFAH1B3, Platelet-activating factor acetylhydrolase IB subunit alpha1 (Q5R6X1; physiological direction left-to-right; by similarity)

Literature: PMID:16371369, PMID:8955149, PMID:9079687, PMID:7673213, PMID:21926997, PMID:8083218, PMID:10504265, PMID:9575212, PMID:8360169, PMID:10085103, PMID:8537406

These participants make up RHEA:40479: 1-O-hexadecyl-2-acetyl-sn-glycero-3-phosphocholine + H2O = 1-O-hexadecyl-sn-glycero-3-phosphocholine + acetate + H(+)
Gene Ontology function: GO:0003847 1-alkyl-2-acetylglycerophosphocholine esterase activity
Specific form of: a 1-O-alkyl-2-acetyl-sn-glycero-3-phosphocholine + H2O = a 1-O-alkyl-sn-glycero-3-phosphocholine + acetate + H(+) (RHEA:17777)
